Curated chemical-gene interactions, Comparative Toxicogenomics Database
Organism: Anopheles gambiae

Interactions in context:
- ACE-1 protein mutant form inhibits the reaction [PARA protein mutant form results in decreased susceptibility to the compound] (PMID 25471264)
- ACE-1 protein mutant form results in decreased susceptibility to the compound (PMID 25471264)
- PARA protein mutant form results in decreased susceptibility to the compound (PMID 25471264)

Effects on cell and tissue processes:
- [Pesticides results in decreased response to pyrethroid] which results in decreased susceptibility to the compound (PMID 28168834)

Compound: Permethrin (MeSH D026023)
